Curated chemical-gene interactions, Comparative Toxicogenomics Database
Organism: Rodentia

Interactions in context:
- the compound binds to and results in increased activity of NR1I3 protein (PMID 16054614)

Compound: 1,4-bis(2-(3,5-dichloropyridyloxy))benzene (MeSH C028474)
